Bevacizumab Drug Metabolism (SMP0127795)

Organism: Homo sapiens
Category: Metabolic

Compounds and other labels in the diagram:
Amino acids; Protein